GALM (HGNC:24063)
GO-CAM causal activity model. Organism: Homo sapiens.

Activities:
1. activity of GALM [mutant phenotype: PMID 30451973]
   is causally upstream of or within beta-D-galactose catabolic process via UDP-galactose, Leloir pathway [mutant phenotype: PMID 30451973]
2. aldose 1-epimerase activity, enabled by GALM [mutant phenotype: PMID 30451973]

Gene products: GALM